Left side:
- alpha,alpha-trehalose [α,α-trehalose]: CHEBI:16551; formula C12H22O11, charge 0; SMILES OC[C@H]1O[C@H](O[C@H]2O[C@H](CO)[C@@H](O)[C@H](O)[C@H]2O)[C@H](O)[C@@H](O)[C@@H]1O
- hexadecanoyl-CoA [palmitoyl-CoA(4−)]: CHEBI:57379; formula C37H62N7O17P3S, charge -4; SMILES CCCCCCCCCCCCCCCC(=O)SCCNC(=O)CCNC(=O)[C@H](O)C(C)(C)COP(=O)([O-])OP(=O)([O-])OC[C@H]1O[C@@H](n2cnc3c(N)ncnc32)[C@H](O)[C@@H]1OP(=O)([O-])[O-]
Right side:
- 2-O-hexadecanoyl-alpha,alpha-trehalose [2-O-palmitoyl-α,α-trehalose]: CHEBI:84041; formula C28H52O12, charge 0; SMILES CCCCCCCCCCCCCCCC(=O)O[C@H]1[C@@H](O[C@H]2O[C@H](CO)[C@@H](O)[C@H](O)[C@H]2O)O[C@H](CO)[C@@H](O)[C@@H]1O
- CoA [coenzyme A(4−)]: CHEBI:57287; formula C21H32N7O16P3S, charge -4; SMILES CC(C)(COP(=O)([O-])OP(=O)([O-])OC[C@H]1O[C@@H](n2cnc3c(N)ncnc32)[C@H](O)[C@@H]1OP(=O)([O-])[O-])[C@@H](O)C(=O)NCCC(=O)NCCS
Reaction SMILES (left to right): OC[C@H]1O[C@H](O[C@H]2O[C@H](CO)[C@@H](O)[C@H](O)[C@H]2O)[C@H](O)[C@@H](O)[C@@H]1O.CCCCCCCCCCCCCCCC(=O)SCCNC(=O)CCNC(=O)[C@H](O)C(C)(C)COP(=O)([O-])OP(=O)([O-])OC[C@H]1O[C@@H](N2C=NC3=C2N=CN=C3N)[C@H](O)[C@@H]1OP(=O)([O-])[O-]>>CCCCCCCCCCCCCCCC(=O)O[C@H]1[C@@H](O[C@H]2O[C@H](CO)[C@@H](O)[C@H](O)[C@H]2O)O[C@H](CO)[C@@H](O)[C@@H]1O.CC(C)(COP(=O)([O-])OP(=O)([O-])OC[C@H]1O[C@@H](N2C=NC3=C2N=CN=C3N)[C@H](O)[C@@H]1OP(=O)([O-])[O-])[C@@H](O)C(=O)NCCC(=O)NCCS
Status: approved, chemically balanced.

Enzymes curated in Swiss-Prot (2 proteins, 2 organisms):
- Mycobacterium tuberculosis (strain ATCC 25618 / H37Rv): papA3, Acyltransferase PapA3 (P9WIK5; physiological direction left-to-right; experimental; PMID:19276083)
- Mycobacterium tuberculosis (strain CDC 1551 / Oshkosh): papA3, Acyltransferase PapA3 (P9WIK4; physiological direction left-to-right; by similarity)

Literature: PMID:19276083

These participants make up RHEA:44052: alpha,alpha-trehalose + hexadecanoyl-CoA = 2-O-hexadecanoyl-alpha,alpha-trehalose + CoA
